SRSF6
Organism: Homo sapiens

Complexes listed under this subunit:
1. SRSF9-SRSF6 complex: SRSF9, SRSF6 [CORUM; PMID 15695522]
2. TRA2B1-SRSF9-SRSF6 complex: TRA2B, SRSF9, SRSF6 [CORUM; PMID 15695522]
3. PGC-1-SRp40-SRp55-SRp75 complex: SRSF4, SRSF5, SRSF6, PPARGC1A [CORUM, Compleat; PMID 10983978]